Organism: Vesicomyosocius okutanii subsp. Calyptogena okutanii (strain HA)

Member: Cysteine desulfurase IscS, gene iscS (COSY_0532), UniProt A5CWM6, EC 2.8.1.7
  (sulfur carrier)-H + L-cysteine = (sulfur carrier)-SH + L-alanine [RHEA:43892]
  Cofactors: pyridoxal 5'-phosphate
  Location: Cytoplasm
  Function: Master enzyme that delivers sulfur to a number of partners involved in Fe-S cluster assembly, tRNA modification or cofactor biosynthesis. Catalyzes the removal of elemental sulfur atoms from cysteine to produce alanine. Functions as a sulfur delivery protein for Fe-S cluster synthesis onto IscU, an Fe-S scaffold assembly protein, as well as other S acceptor proteins.
  Evidence for the pathway: by sequence model

Pathway: iron-sulfur cluster biosynthesis (cofactor biosynthesis) in Vesicomyosocius okutanii subsp. Calyptogena okutanii (strain HA).
